A drug

Properties:
Formula: C29H27F3N6O
Exact mass: 532.2198
Mol weight: 532.56

Efficacy:
Antineoplastic

The drug described above: Olverembatinib (USAN/INN)
KEGG drug D12175
